Relations between molecules in a Homo sapiens pathway from HumanCyc.
These relations were computed from reaction records, so a cited paper may support only one of the underlying steps.

AGXT catalyses a step that precedes the step catalysed by AGXT2 [PMID 6783036, 20018850].
AGXT2 catalyses a step that precedes the step catalysed by AGXT [PMID 6783036, 20018850].
glyoxylate is consumed under control of AGXT2 [PMID 2158891, 9038835, 9783918, 15240345, 20018850]; AGXT [PMID 1703535, 6783036, 9038835, 9783918].
L-alanine zwitterion is consumed under control of AGXT2 [PMID 2158891, 20018850]; AGXT [PMID 1703535, 2363689, 3416563, 6783036, 12899834, 15802217].
glyoxylate is used to produce pyruvate [PMID 1703535, 2158891, 9038835, 9783918, 15240345, 20018850]; glycine zwitterion [PMID 2158891, 20018850].
L-alanine zwitterion is used to produce pyruvate [PMID 1703535, 1931970, 2158891, 2363689, 3416563, 9119391 and 5 more]; glycine zwitterion [PMID 1703535, 2158891, 2363689, 3416563, 12899834, 15802217 and 1 more].
AGXT controls production of pyruvate [PMID 1703535, 2363689, 3416563, 6783036, 9038835, 9783918 and 2 more]; glycine zwitterion [PMID 1703535, 2363689, 3416563, 6783036, 12899834, 15802217].
AGXT2 controls production of pyruvate [PMID 2158891, 9038835, 9783918, 15240345, 20018850]; glycine zwitterion [PMID 2158891, 20018850].
glyoxylate reacts with L-alanine zwitterion [PMID 2158891, 20018850].

Genes (2): AGXT, AGXT2
Small molecules (4): L-alanine zwitterion; glycine zwitterion; glyoxylate; pyruvate

Pathway: glycine biosynthesis